Pathway figure: Cell diagram outlining some of the probable metabolic features of a E01-9C-26 Gammaproteobacterial cells
Paper: Optofluidic Single-Cell Genome Amplification of Sub-micron Bacteria in the Ocean Subsurface. Zachary C. Landry, et al. Front Microbiol. 2018;9:1152. PMC6003095, F7
Candidate Homo sapiens genes, from OCR of the figure and alias matching: DNER, TCFL5

Caption: Cell diagram outlining some of the probable metabolic features of a E01-9C-26 Gammaproteobacterial cells. These cells appear to have the ability to degrade or assimilate a methylated compounds, as well as amines, and may additionally have the ability to oxidize reduced sulfur, as well as use organosulfur compounds for energy or growth. THF: Tetrahydrofolate-mediated oxidation/assimilation pathway for methylated compounds. TCA: Tricarboxylic Acid cycle. Gray pathways indicate plausible sources of some specific compounds.
